Organism: Homo sapiens
Type: enzyme
EC: 2.1.2.9
Location: Mitochondrion
General function: Involved in methionyl-tRNA formyltransferase activity
Specific function: Formylates methionyl-tRNA in mitochondria. A single tRNA(Met) gene gives rise to both an initiator and an elongator species via an unknown mechanism (By similarity).
Domains: Formyl_trans_N (PF00551), Formyl_trans_C (PF02911)

## Reactions
10-Formyltetrahydrofolate + L-methionyl-tRNA(fMet) = Tetrahydrofolic acid + N-formylmethionyl-tRNA(fMet) (experimental data)
L-Methionyl-tRNA+10-Formyltetrahydrofolate = Tetrahydrofolic acid + N-Formylmethionyl-tRNA (experimental data; R03940)

## Pathways
Aminoacyl-tRNA biosynthesis (map00970); Cystathionine Beta-Synthase Deficiency (SMP00177); Folate malabsorption, hereditary (SMP00724); Glycine N-methyltransferase Deficiency (SMP00222); Homocystinuria-megaloblastic anemia due to defect in cobalamin metabolism, cblG complementation type (SMP00570); Hypermethioninemia (SMP00341); Methionine Adenosyltransferase Deficiency (SMP00221); Methionine Metabolism (SMP00033); Methotrexate Action Pathway (SMP00432); Methylenetetrahydrofolate Reductase Deficiency (MTHFRD) (SMP00543); Methylenetetrahydrofolate Reductase Deficiency (MTHFRD) (SMP00340); One carbon pool by folate (map00670); One carbon pool by folate (map00670); S-Adenosylhomocysteine (SAH) Hydrolase Deficiency (SMP00214)

## Associated metabolites
Tetrahydrofolic acid; 10-Formyltetrahydrofolate

## Gene Ontology
Biological process: translational initiation
Cellular component: mitochondrion
Function: methionyl-trna formyltransferase activity; hydroxymethyl-, formyl- and related transferase activity; glycine hydroxymethyltransferase activity; transferase activity, transferring one-carbon groups; methyltransferase activity; transferase activity; catalytic activity
Molecular function: methionyl-tRNA formyltransferase activity; methyltransferase activity
Process: metabolic process; cellular macromolecule biosynthetic process; macromolecule biosynthetic process; translation; biosynthetic process

## References
PMID 14702039, PMID 15489334

Protein: Methionyl-tRNA formyltransferase, mitochondrial (gene MTFMT, UniProt Q96DP5, HMDBP07377, locus 15q22.31); also called MtFMT